brassicicene C biosynthesis

Organisms with evidence: Methanothermobacter marburgensis str. Marburg, Homo sapiens, Arabidopsis thaliana, Croton sublyratus, Pantoea agglomerans, Rhodobacter capsulatus, Capsicum annuum, Hevea brasiliensis, Saccharomyces cerevisiae, Diaporthe amygdali, Alternaria brassicicola ATCC 96836, Penicillium paxilli ATCC 26601, Aspergillus clavatus, Aspergillus stellatus
Source: MetaCyc
The source copy stores no step order; order and directions below are inferred from shared metabolites.

Steps:
1. (2E,6E)-farnesyl diphosphate + isopentenyl diphosphate => geranylgeranyl diphosphate + diphosphate (EC 2.5.1.29; FARNESYLTRANSTRANSFERASE-RXN)
   enzyme: ω,E,E,E-geranyl-geranyl diphosphate synthase [Methanothermobacter marburgensis], encoded by idsA (MTBMA_c05390); activated by Mn2+ (allosteric), Mg2+ (allosteric)
   enzyme: farnesyltranstransferase [Homo sapiens], encoded by GGPS1 (O95749)
   enzyme: geranylgeranyl pyrophosphate synthase [Arabidopsis thaliana], encoded by GGPS3 (At3g14550), GGPS1 (At4g36810); located in chloroplast, etioplast
   enzyme: geranylgeranyl diohosphate synthase, gene not recorded (protein phomopsene synthase)
   enzyme: geranylgeranyl pyrophosphate synthase [Arabidopsis thaliana], encoded by GGPS2 (At2g23800), GGPS4 (At2g18640); located in endoplasmic reticulum
   enzyme: geranylgeranyl pyrophosphate synthase [Croton sublyratus], encoded by GGPP (Q9SSU0)
   enzyme: geranylgeranyl diphosphate synthase [Pantoea agglomerans], encoded by crtE (P22873)
   enzyme: farnesyltranstransferase [Rhodobacter capsulatus], encoded by crtE (RCAP_rcc00684)
   enzyme: geranylgeranyl pyrophosphate synthase [Capsicum annuum], encoded by GGPPS (P80042)
   enzyme: geranylgeranyl pyrophosphate synthase [Hevea brasiliensis], encoded by hbgg (Q94ID7)
   enzyme: farnesyltranstransferase [Saccharomyces cerevisiae], encoded by BTS1 (YPL069C)
   enzyme: fusicoccadiene synthase [Diaporthe amygdali], encoded by PaDC4:GGS (A2PZA5)
   enzyme: geranylgeranyl diphosphate synthase [Alternaria brassicicola ATCC 96836], encoded by FS (C9K2Q3)
   enzyme: geranylgeranyl pyrophosphate synthase [Arabidopsis thaliana], encoded by GGPS6 (At1g49530); located in mitochondrion
   enzyme: geranylgeranyl diphosphate synthase [Penicillium paxilli ATCC 26601], encoded by paxG (Q9C446); located in peroxisome
   enzyme: geranylgeranyl diphosphate synthase [Aspergillus clavatus], encoded by OC (ACLA_076850); cofactors: Mg2+
   enzyme: geranylgeranyl diphosphate synthase, gene not recorded (protein stellata-2,6,19-triene synthase); cofactors: Mg2+
   enzyme: geranylgeranyl pyrophosphate synthase [Diaporthe amygdali], encoded by PS
   enzyme: geranylgeranyl pyrophosphate synthase [Aspergillus stellatus], encoded by Stl-SS
2. geranylgeranyl diphosphate => fusicocca-2,10(14)-diene + diphosphate (EC 4.2.3.43; RXN-10632)
   enzyme: fusicocca-2,10(14)-diene synthase [Alternaria brassicicola ATCC 96836], encoded by FS (C9K2Q3)
   enzyme: fusicocca-2,10(14)-diene synthase [Diaporthe amygdali], encoded by PaDC4:GGS (A2PZA5)
3. fusicocca-2,10(14)-diene + a reduced [NADPH-hemoprotein reductase] + oxygen => fusicocca-2,10(14)-diene-8β-ol + an oxidized [NADPH-hemoprotein reductase] + H2O (EC 1.14.14.-; RXN-15591)
   enzyme: fusicoccadiene C-8 hydroxylase [Alternaria brassicicola ATCC 96836], encoded by fc8h (D1MX85)
4. fusicocca-2,10(14)-diene-8β-ol + a reduced [NADPH-hemoprotein reductase] + oxygen => fusicocca-2,10(14)-diene-8β,16-diol + an oxidized [NADPH-hemoprotein reductase] + H2O (EC 1.14.14.-; RXN-15592)
   enzyme: fusicoccadiene 8-ol C-16 hydroxylase [Alternaria brassicicola ATCC 96836], encoded by fc8,16h (D1MX88)
5. fusicocca-2,10(14)-diene-8β,16-diol + 2-oxoglutarate + oxygen => fusicocca-1,10(14)-diene-3,8β,16-triol + succinate + CO2 (EC 1.14.11.-; RXN-15593)
   enzyme: fusicocca-2,10(14)-diene-8β,16-diol dioxygenase [Alternaria brassicicola ATCC 96836], encoded by bc-dox (D7UTD1)
6. S-adenosyl-L-methionine + fusicocca-1,10(14)-diene-3,8β,16-triol => fusicocca-1,10(14)-diene-16-(hydroxymethyl)-3,8β-diol + S-adenosyl-L-homocysteine + H+ (EC 2.1.1.-; RXN-15594)
   enzyme: fusicocca-1,10(14)-diene-3,8β,16-triol O-methyltransferase [Alternaria brassicicola ATCC 96836], encoded by bsc6 (C9K2Q2)
7. fusicocca-1,10(14)-diene-16-(hydroxymethyl)-3,8β-diol => brassicicene C (RXN-15595)
   no enzyme is linked to this step in the database

Genes (21): idsA, GGPS1, GGPS3, GGPS2, GGPP, crtE, GGPPS, hbgg, BTS1, PaDC4:GGS, FS, GGPS6, paxG, OC, GGPS4, PS, Stl-SS, fc8h, fc8,16h, bc-dox, bsc6

Identifier: PWY-7517
Pathway class: Diterpenoid Biosynthesis
Expected taxonomic range: Ascomycota; Fungi
